# Phosphatidylinositol N-acetylglucosaminyltransferase subunit P (gene PIGP, UniProt P57054, HMDBP00943, locus 21q22.2); also called Down syndrome critical region protein 5, Down syndrome critical region protein C, PIG-P, Phosphatidylinositol-glycan biosynthesis class P protein

Organism: Homo sapiens
Type: enzyme
Location: Membrane; Multi-pass membrane protein (Potential)
General function: Involved in phosphatidylinositol N-acetylglucosaminyltr
Specific function: Part of the complex catalyzing the transfer of N-acetylglucosamine from UDP-N-acetylglucosamine to phosphatidylinositol, the first step of GPI biosynthesis.
Domains: PIG-P (PF08510)

## Reactions
Uridine diphosphate-N-acetylglucosamine + 1-phosphatidyl-1D-myo-inositol = Uridine 5'-diphosphate + 6-(N-acetyl-alpha-D-glucosaminyl)-1-phosphatidyl-1D-myo-inositol (experimental data)

## Associated metabolites
Cer(d18:1/12:0); Cer(d18:1/18:1(9Z)); Cer(d18:1/16:0); Cer(d18:1/18:0); Cer(d18:1/20:0); Cer(d18:1/22:0); Cer(d18:1/24:1(15Z)); Cer(d18:1/26:0); Cer(d18:1/24:0); Cer(d18:1/25:0); Cer(t18:0/16:0); Cer(d18:1/23:0); Cer(d18:0/12:0); Cer(d18:0/14:0); Cer(d18:0/16:0); Cer(d18:0/18:0); Cer(d18:0/18:1(11Z)); Cer(d18:0/18:1(9Z)); Cer(d18:0/20:0); Cer(d18:0/22:0); Cer(d18:0/22:1(13Z)); Cer(d18:0/23:0); Cer(d18:0/24:0); Cer(d18:0/24:1(15Z)); Cer(d18:0/25:0); Cer(d18:0/26:0); Cer(d18:0/26:1(17Z)); Cer(d18:1/14:0); Cer(d18:1/18:1(11Z)); Cer(d18:1/22:1(13Z)); Sphingosine; Sphingosine 1-phosphate; Glucosylsphingosine; Galactosylsphingosine; Phytosphingosine; Phytosphingosine-1-P; Sphinganine; Sphinganine 1-phosphate; 3-Dehydrosphinganine; 3-O-Sulfogalactosylceramide (d18:1/24:0); Galabiosylceramide (d18:1/9Z-18:1); Galabiosylceramide (d18:1/16:0); Galabiosylceramide (d18:1/18:0); Galabiosylceramide (d18:1/20:0); Galabiosylceramide (d18:1/22:0); Galabiosylceramide (d18:1/24:1(15Z)); Galabiosylceramide (d18:1/26:1(17Z)); Galabiosylceramide (d18:1/26:0); Galabiosylceramide (d18:1/24:0); Galabiosylceramide (d18:1/25:0); LacCer(d18:1/12:0); LacCer(d18:1/24:1(15Z)); LacCer(d18:1/26:1(17Z)); LacCer(d18:1/26:0); LacCer(d18:1/25:0); Trihexosylceramide (d18:1/12:0); Trihexosylceramide (d18:1/9Z-18:1); Trihexosylceramide (d18:1/16:0); Trihexosylceramide (d18:1/18:0); Trihexosylceramide (d18:1/20:0); Trihexosylceramide (d18:1/22:0); Trihexosylceramide (d18:1/24:1(15Z)); Trihexosylceramide (d18:1/26:1(17Z)); Trihexosylceramide (d18:1/24:0); Trihexosylceramide (d18:1/25:0); Tetrahexosylceramide (d18:1/12:0); Tetrahexosylceramide (d18:1/9Z-18:1); Tetrahexosylceramide (d18:1/16:0); Tetrahexosylceramide (d18:1/18:0); Tetrahexosylceramide (d18:1/20:0); Tetrahexosylceramide (d18:1/22:0); Tetrahexosylceramide (d18:1/24:1(15Z)); Tetrahexosylceramide (d18:1/26:1(17Z)); Tetrahexosylceramide (d18:1/26:0); Tetrahexosylceramide (d18:1/24:0); Tetrahexosylceramide (d18:1/25:0); GlcCer(d18:1/12:0); GlcCer(d18:1/9Z-18:1); GlcCer(d18:1/16:0); GlcCer(d18:1/18:0); GlcCer(d18:1/20:0); GlcCer(d18:1/22:0); GlcCer(d18:1/24:1(15Z)); GlcCer(d18:1/26:1(17Z)); GlcCer(d18:1/26:0); GlcCer(d18:1/24:0); GlcCer(d18:1/25:0); LacCer(d18:1/16:0); Dihydroceramide; Galactosylceramide (d18:1/16:0); Galactosylceramide (d18:1/18:0); Galactosylceramide (d18:1/20:0); Galactosylceramide (d18:1/22:0); Galactosylceramide (d18:1/24:1(15Z)); Galactosylceramide (d18:1/26:1(17Z)); Galactosylceramide (d18:1/18:1(9Z)); LacCer(d18:1/18:0); Lactosyceramide (d18:1/18:1(9Z)); LacCer(d18:1/22:0); LacCer(d18:1/24:0); Inositol-P-ceramide; Mannosyl-diinositol-phosphorylceramide; Mannosyl-inositol-phosphorylceramide; 3-O-Sulfogalactosylceramide (d18:1/12:0); 3-O-Sulfogalactosylceramide (d18:1/14:0); 3-O-Sulfogalactosylceramide (d18:1/16:0); 3-O-Sulfogalactosylceramide (d18:1/18:0); 3-O-Sulfogalactosylceramide (d18:1/20:0); 3-O-Sulfogalactosylceramide (d18:1/22:0); 3-O-Sulfogalactosylceramide (d18:1/18:1(9Z)); 3-O-Sulfogalactosylceramide (d18:1/24:1(15Z)); 3-O-Sulfogalactosylceramide (d18:1/26:1(17Z)); Galactosylceramide (d18:1/12:0); Galactosylceramide (d18:1/14:0); SM(d18:1/18:0); SM(d18:0/16:0); SM(d18:1/16:0); SM(d16:1/24:1(15Z)); SM(d17:1/24:0); SM(d17:1/24:1(15Z)); SM(d18:1/24:0); SM(d18:1/26:0); SM(d19:1/24:1(15Z)); SM(d18:0/12:0); SM(d18:0/14:0); SM(d18:0/18:0); SM(d18:0/18:1(11Z)); SM(d18:0/18:1(9Z)); SM(d18:0/20:0); SM(d18:0/22:0); SM(d18:0/22:1(13Z)); SM(d18:0/23:0); SM(d18:0/24:0); SM(d18:0/24:1(15Z)); SM(d18:1/12:0); SM(d18:1/14:0); SM(d18:1/18:1(11Z)); SM(d18:1/18:1(9Z)); SM(d18:1/20:0); SM(d18:1/22:0); SM(d18:1/22:1(13Z)); SM(d18:1/23:0); SM(d18:1/24:1(15Z)); N-Glycoloylganglioside GM2; N-Glycoloylganglioside GM1; Ganglioside GM3 (d18:1/12:0); Ganglioside GM3 (d18:1/9Z-18:1); Ganglioside GM3 (d18:1/16:0); Ganglioside GM3 (d18:1/18:0); Ganglioside GM3 (d18:1/20:0); Ganglioside GM3 (d18:1/22:0); Ganglioside GM3 (d18:1/24:1(15Z)); Ganglioside GM3 (d18:1/26:1(17Z))); Ganglioside GM3 (d18:1/26:0); Ganglioside GM3 (d18:1/24:0); Ganglioside GM3 (d18:1/25:0); Ganglioside GM1 (18:1/12:0); Ganglioside GM1 (18:1/9Z-18:1); Ganglioside GM1 (18:1/16:0); Ganglioside GM1 (18:1/18:0); Ganglioside GM1 (18:1/20:0); Ganglioside GM1 (18:1/22:0); Ganglioside GM1 (d18:1/24:1(15Z)); Ganglioside GM1 (d18:1/26:1(17Z))); Ganglioside GM1 (d18:1/26:0); Ganglioside GM1 (d18:1/24:0); Ganglioside GM1 (d18:1/25:0); Ganglioside GM2 (d18:1/12:0); Ganglioside GM2 (d18:1/9Z-18:1); Ganglioside GM2 (d18:1/16:0); Ganglioside GM2 (d18:1/18:0); Ganglioside GM2 (d18:1/20:0); Ganglioside GM2 (d18:1/22:0); Ganglioside GM2 (d18:1/24:1(15Z)); Ganglioside GM2 (d18:1/26:1(17Z)); Ganglioside GM2 (d18:1/26:0); Ganglioside GM2 (d18:1/24:0); Ganglioside GM2 (d18:1/25:0); Ganglioside GM1 (d18:0/12:0); Ganglioside GM1 (d18:0/14:0); Ganglioside GM1 (d18:0/16:0); Ganglioside GM1 (d18:0/18:0); Ganglioside GM1 (d18:0/18:1(11Z)); Ganglioside GM1 (d18:0/18:1(9Z)); Ganglioside GM1 (d18:0/20:0); Ganglioside GM1 (d18:0/22:0); Ganglioside GM1 (d18:0/22:1(13Z)); Ganglioside GM1 (d18:0/23:0); Ganglioside GM1 (d18:0/24:0); Ganglioside GM1 (d18:0/24:1(15Z)); Ganglioside GM1 (d18:0/25:0); Ganglioside GM1 (d18:0/26:0); Ganglioside GM1 (d18:0/26:1(17Z)); Ganglioside GM1 (d18:1/14:0); Ganglioside GM1 (d18:1/18:1(11Z)); Ganglioside GM1 (d18:1/22:1(13Z)); Ganglioside GM1 (d18:1/23:0); Ganglioside GM2 (d18:0/12:0); Ganglioside GM2 (d18:0/14:0); Ganglioside GM2 (d18:0/16:0); Ganglioside GM2 (d18:0/18:0); Ganglioside GM2 (d18:0/18:1(11Z)); Ganglioside GM2 (d18:0/18:1(9Z)); Ganglioside GM2 (d18:0/20:0); Ganglioside GM2 (d18:0/22:0); Ganglioside GM2 (d18:0/22:1(13Z)); Ganglioside GM2 (d18:0/23:0); Ganglioside GM2 (d18:0/24:0); Ganglioside GM2 (d18:0/24:1(15Z)); Ganglioside GM2 (d18:0/25:0); Ganglioside GM2 (d18:0/26:0); Ganglioside GM2 (d18:0/26:1(17Z)); Ganglioside GM2 (d18:1/14:0); Ganglioside GM2 (d18:1/18:1(11Z)); Ganglioside GM2 (d18:1/22:1(13Z)); Ganglioside GM2 (d18:1/23:0); Ganglioside GM3 (d18:0/12:0); Ganglioside GM3 (d18:0/14:0); Ganglioside GM3 (d18:0/16:0); Ganglioside GM3 (d18:0/18:0); Ganglioside GM3 (d18:0/18:1(11Z)); Ganglioside GM3 (d18:0/18:1(9Z)); Ganglioside GM3 (d18:0/20:0); Ganglioside GM3 (d18:0/22:0); Ganglioside GM3 (d18:0/22:1(13Z)); Ganglioside GM3 (d18:0/23:0); Ganglioside GM3 (d18:0/24:0); Ganglioside GM3 (d18:0/24:1(15Z)); Ganglioside GM3 (d18:0/25:0); Ganglioside GM3 (d18:0/26:0); Ganglioside GM3 (d18:0/26:1(17Z)); Ganglioside GM3 (d18:1/14:0); Ganglioside GM3 (d18:1/18:1(11Z)); Ganglioside GM3 (d18:1/22:1(13Z)); Ganglioside GM3 (d18:1/23:0); Ganglioside GT1b (d18:0/12:0); Ganglioside GT1b (d18:0/14:0); Ganglioside GT1b (d18:0/16:0); Ganglioside GT1b (d18:0/18:0); Ganglioside GT1b (d18:0/18:1(11Z)); Ganglioside GT1b (d18:0/18:1(9Z)); Ganglioside GT1b (d18:0/20:0); Ganglioside GT1b (d18:0/22:0); Ganglioside GT1b (d18:0/22:1(13Z)); Ganglioside GT1b (d18:0/23:0); Ganglioside GT1b (d18:0/24:0); Ganglioside GT1b (d18:0/24:1(15Z)); Ganglioside GT1b (d18:0/25:0); Ganglioside GT1b (d18:0/26:0); Ganglioside GT1b (d18:0/26:1(17Z)); Ganglioside GT1b (d18:1/12:0); Ganglioside GT1b (d18:1/14:0); Ganglioside GT1b (d18:1/16:0); Ganglioside GT1b (d18:1/18:0); Ganglioside GT1b (d18:1/18:1(11Z)); Ganglioside GT1b (d18:1/18:1(9Z)); Ganglioside GT1b (d18:1/20:0); Ganglioside GT1b (d18:1/22:0); Ganglioside GT1b (d18:1/22:1(13Z)); Ganglioside GT1b (d18:1/23:0); Ganglioside GT1b (d18:1/24:0); Ganglioside GT1b (d18:1/24:1(15Z)); Ganglioside GT1b (d18:1/25:0); Ganglioside GT1b (d18:1/26:0); Ganglioside GT1b (d18:1/26:1(17Z)); Ganglioside GT1c (d18:0/12:0); Ganglioside GT1c (d18:0/14:0); Ganglioside GT1c (d18:0/16:0); Ganglioside GT1c (d18:0/18:0); Ganglioside GT1c (d18:0/18:1(11Z)); Ganglioside GT1c (d18:0/18:1(9Z)); Ganglioside GT1c (d18:0/20:0); Ganglioside GT1c (d18:0/22:0); Ganglioside GT1c (d18:0/22:1(13Z)); Ganglioside GT1c (d18:0/23:0); Ganglioside GT1c (d18:0/24:0); Ganglioside GT1c (d18:0/24:1(15Z)); Ganglioside GT1c (d18:0/25:0); Ganglioside GT1c (d18:0/26:0); Ganglioside GT1c (d18:0/26:1(17Z)); Ganglioside GT1c (d18:1/12:0); Ganglioside GT1c (d18:1/14:0); Ganglioside GT1c (d18:1/16:0); Ganglioside GT1c (d18:1/18:0); Ganglioside GT1c (d18:1/18:1(11Z)); Ganglioside GT1c (d18:1/18:1(9Z)); Ganglioside GT1c (d18:1/20:0); Ganglioside GT1c (d18:1/22:0); Ganglioside GT1c (d18:1/22:1(13Z)); Ganglioside GT1c (d18:1/23:0); Ganglioside GT1c (d18:1/24:0); Ganglioside GT1c (d18:1/24:1(15Z)); Ganglioside GT1c (d18:1/25:0); Ganglioside GT1c (d18:1/26:0); Ganglioside GT1c (d18:1/26:1(17Z)); Ganglioside GT2 (d18:0/12:0); Ganglioside GT2 (d18:0/14:0); Ganglioside GT2 (d18:0/16:0); Ganglioside GT2 (d18:0/18:0); Ganglioside GT2 (d18:0/18:1(11Z)); Ganglioside GT2 (d18:0/18:1(9Z)); Ganglioside GT2 (d18:0/20:0); Ganglioside GT2 (d18:0/22:0); Ganglioside GT2 (d18:0/22:1(13Z)); Ganglioside GT2 (d18:0/23:0); Ganglioside GT2 (d18:0/24:0); Ganglioside GT2 (d18:0/24:1(15Z)); Ganglioside GT2 (d18:0/25:0); Ganglioside GT2 (d18:0/26:0); Ganglioside GT2 (d18:0/26:1(17Z)); Ganglioside GT2 (d18:1/12:0); Ganglioside GT2 (d18:1/14:0); Ganglioside GT2 (d18:1/16:0); Ganglioside GT2 (d18:1/18:0); Ganglioside GT2 (d18:1/18:1(11Z)); Ganglioside GT2 (d18:1/18:1(9Z)); Ganglioside GT2 (d18:1/20:0); Ganglioside GT2 (d18:1/22:0); Ganglioside GT2 (d18:1/22:1(13Z)); Ganglioside GT2 (d18:1/23:0); Ganglioside GT2 (d18:1/24:0); Ganglioside GT2 (d18:1/24:1(15Z)); Ganglioside GT2 (d18:1/25:0); Ganglioside GT2 (d18:1/26:0); Ganglioside GT2 (d18:1/26:1(17Z)); Ganglioside GT3 (d18:0/12:0); Ganglioside GT3 (d18:0/14:0); Ganglioside GT3 (d18:0/16:0); Ganglioside GT3 (d18:0/18:0); Ganglioside GT3 (d18:0/18:1(11Z)); Ganglioside GT3 (d18:0/18:1(9Z)); Ganglioside GT3 (d18:0/20:0); Ganglioside GT3 (d18:0/22:0); Ganglioside GT3 (d18:0/22:1(13Z)); Ganglioside GT3 (d18:0/23:0); Ganglioside GT3 (d18:0/24:0); Ganglioside GT3 (d18:0/24:1(15Z)); Ganglioside GT3 (d18:0/25:0); Ganglioside GT3 (d18:0/26:0); Ganglioside GT3 (d18:0/26:1(17Z)); Ganglioside GT3 (d18:1/12:0); Ganglioside GT3 (d18:1/14:0); Ganglioside GT3 (d18:1/16:0); Ganglioside GT3 (d18:1/18:0); Ganglioside GT3 (d18:1/18:1(11Z)); Ganglioside GT3 (d18:1/18:1(9Z)); Ganglioside GT3 (d18:1/20:0); Ganglioside GT3 (d18:1/22:0); Ganglioside GT3 (d18:1/22:1(13Z)); Ganglioside GT3 (d18:1/23:0); Ganglioside GT3 (d18:1/24:0); Ganglioside GT3 (d18:1/24:1(15Z)); Ganglioside GT3 (d18:1/25:0); Ganglioside GT3 (d18:1/26:0); Ganglioside GT3 (d18:1/26:1(17Z)); Ganglioside GD3 (d18:1/12:0); Ganglioside GD3 (d18:1/9Z-18:1); Ganglioside GD3 (d18:1/16:0); Ganglioside GD3 (d18:1/18:0); Ganglioside GD3 (d18:1/20:0); Ganglioside GD3 (d18:1/22:0); Ganglioside GD3 (d18:1/24:1(15Z)); Ganglioside GD3 (d18:1/26:1(17Z)); Ganglioside GD3 (d18:1/26:0); Ganglioside GD3 (d18:1/24:0); Ganglioside GD3 (d18:1/25:0); Ganglioside GD2 (d18:1/12:0); Ganglioside GD2 (d18:1/9Z-18:1); Ganglioside GD2 (d18:1/16:0); Ganglioside GD2 (d18:1/18:0); Ganglioside GD2 (d18:1/20:0); Ganglioside GD2 (d18:1/22:0); Ganglioside GD2 (d18:1/24:1(15Z)); Ganglioside GD2 (d18:1/26:1(15Z)); Ganglioside GD2 (d18:1/26:0); Ganglioside GD2 (d18:1/24:0); Ganglioside GD2 (d18:1/25:0); Ganglioside GD1a (d18:0/12:0); Ganglioside GD1a (d18:0/14:0); Ganglioside GD1a (d18:0/16:0); Ganglioside GD1a (d18:0/18:0); Ganglioside GD1a (d18:0/18:1(11Z)); Ganglioside GD1a (d18:0/18:1(9Z)); Ganglioside GD1a (d18:0/20:0); Ganglioside GD1a (d18:0/22:0); Ganglioside GD1a (d18:0/22:1(13Z)); Ganglioside GD1a (d18:0/23:0); Ganglioside GD1a (d18:0/24:0); Ganglioside GD1a (d18:0/24:1(15Z)); Ganglioside GD1a (d18:0/25:0); Ganglioside GD1a (d18:0/26:0); Ganglioside GD1a (d18:0/26:1(17Z)); Ganglioside GD1a (d18:1/12:0); Ganglioside GD1a (d18:1/14:0); Ganglioside GD1a (d18:1/16:0); Ganglioside GD1a (d18:1/18:0); Ganglioside GD1a (d18:1/18:1(11Z)); Ganglioside GD1a (d18:1/18:1(9Z)); Ganglioside GD1a (d18:1/20:0); Ganglioside GD1a (d18:1/22:0); Ganglioside GD1a (d18:1/22:1(13Z)); Ganglioside GD1a (d18:1/23:0); Ganglioside GD1a (d18:1/24:0); Ganglioside GD1a (d18:1/24:1(15Z)); Ganglioside GD1a (d18:1/25:0); Ganglioside GD1a (d18:1/26:0); Ganglioside GD1a (d18:1/26:1(17Z)); Ganglioside GD1b (d18:0/12:0); Ganglioside GD1b (d18:0/14:0); Ganglioside GD1b (d18:0/16:0); Ganglioside GD1b (d18:0/18:0); Ganglioside GD1b (d18:0/18:1(11Z)); Ganglioside GD1b (d18:0/18:1(9Z)); Ganglioside GD1b (d18:0/20:0); Ganglioside GD1b (d18:0/22:0); Ganglioside GD1b (d18:0/22:1(13Z)); Ganglioside GD1b (d18:0/23:0); Ganglioside GD1b (d18:0/24:0); Ganglioside GD1b (d18:0/24:1(15Z)); Ganglioside GD1b (d18:0/25:0); Ganglioside GD1b (d18:0/26:0); Ganglioside GD1b (d18:0/26:1(17Z)); Ganglioside GD1b (d18:1/12:0); Ganglioside GD1b (d18:1/14:0); Ganglioside GD1b (d18:1/16:0); Ganglioside GD1b (d18:1/18:0); Ganglioside GD1b (d18:1/18:1(11Z)); Ganglioside GD1b (d18:1/18:1(9Z)); Ganglioside GD1b (d18:1/20:0); Ganglioside GD1b (d18:1/22:0); Ganglioside GD1b (d18:1/22:1(13Z)); Ganglioside GD1b (d18:1/23:0); Ganglioside GD1b (d18:1/24:0); Ganglioside GD1b (d18:1/24:1(15Z)); Ganglioside GD1b (d18:1/25:0); Ganglioside GD1b (d18:1/26:0); Ganglioside GD1b (d18:1/26:1(17Z)); Ganglioside GD2 (d18:0/12:0); Ganglioside GD2 (d18:0/14:0); Ganglioside GD2 (d18:0/16:0); Ganglioside GD2 (d18:0/18:0); Ganglioside GD2 (d18:0/18:1(11Z)); Ganglioside GD2 (d18:0/18:1(9Z)); Ganglioside GD2 (d18:0/20:0); Ganglioside GD2 (d18:0/22:0); Ganglioside GD2 (d18:0/22:1(13Z)); Ganglioside GD2 (d18:0/23:0); Ganglioside GD2 (d18:0/24:0); Ganglioside GD2 (d18:0/24:1(15Z)); Ganglioside GD2 (d18:0/25:0); Ganglioside GD2 (d18:0/26:0); Ganglioside GD2 (d18:0/26:1(17Z)); Ganglioside GD2 (d18:1/14:0); Ganglioside GD2 (d18:1/18:1(11Z)); Ganglioside GD2 (d18:1/22:1(13Z)); Ganglioside GD2 (d18:1/23:0); Ganglioside GD3 (d18:0/12:0); Ganglioside GD3 (d18:0/14:0); Ganglioside GD3 (d18:0/16:0); Ganglioside GD3 (d18:0/18:0); Ganglioside GD3 (d18:0/18:1(11Z)); Ganglioside GD3 (d18:0/18:1(9Z)); Ganglioside GD3 (d18:0/20:0); Ganglioside GD3 (d18:0/22:0); Ganglioside GD3 (d18:0/22:1(13Z)); Ganglioside GD3 (d18:0/23:0); Ganglioside GD3 (d18:0/24:0); Ganglioside GD3 (d18:0/24:1(15Z)); Ganglioside GD3 (d18:0/25:0); Ganglioside GD3 (d18:0/26:0); Ganglioside GD3 (d18:0/26:1(17Z)); Ganglioside GD3 (d18:1/14:0); Ganglioside GD3 (d18:1/18:1(11Z)); Ganglioside GD3 (d18:1/22:1(13Z)); Ganglioside GD3 (d18:1/23:0); Ganglioside GQ1c (d18:0/12:0); Ganglioside GQ1c (d18:0/14:0); Ganglioside GQ1c (d18:0/16:0); Ganglioside GQ1c (d18:0/18:0); Ganglioside GQ1c (d18:0/18:1(11Z)); Ganglioside GQ1c (d18:0/18:1(9Z)); Ganglioside GQ1c (d18:0/20:0); Ganglioside GQ1c (d18:0/22:0); Ganglioside GQ1c (d18:0/22:1(13Z)); Ganglioside GQ1c (d18:0/23:0); Ganglioside GQ1c (d18:0/24:0); Ganglioside GQ1c (d18:0/24:1(15Z)); Ganglioside GQ1c (d18:0/25:0); Ganglioside GQ1c (d18:0/26:0); Ganglioside GQ1c (d18:0/26:1(17Z)); Ganglioside GQ1c (d18:1/12:0); Ganglioside GQ1c (d18:1/14:0); Ganglioside GQ1c (d18:1/16:0); Ganglioside GQ1c (d18:1/18:0); Ganglioside GQ1c (d18:1/18:1(11Z)); Ganglioside GQ1c (d18:1/18:1(9Z)); Ganglioside GQ1c (d18:1/20:0); Ganglioside GQ1c (d18:1/22:0); Ganglioside GQ1c (d18:1/22:1(13Z)); Ganglioside GQ1c (d18:1/23:0); Ganglioside GQ1c (d18:1/24:0); Ganglioside GQ1c (d18:1/24:1(15Z)); Ganglioside GQ1c (d18:1/25:0); Ganglioside GQ1c (d18:1/26:0); Ganglioside GQ1c (d18:1/26:1(17Z)); SM(d18:1/26:1(17Z)); SM(d18:0/14:1(9Z)(OH)); SM(d18:0/16:1(9Z)(OH)); SM(d18:0/16:1(9Z)); SM(d18:0/20:2(11Z,14Z)); SM(d18:0/22:1(13Z)(OH)); SM(d18:0/22:2(13Z,16Z)(OH)); SM(d18:0/22:3(10Z,13Z,16Z)); SM(d18:0/24:1(15Z)(OH)); Uridine diphosphate-N-acetylglucosamine; Uridine 5'-diphosphate

## Pathways
Glycosylphosphatidylinositol (GPI)-anchor biosynthesis (map00563); glycosylphosphatidylinositol-anchor biosynthesis

## Gene Ontology
Biological process: preassembly of GPI anchor in ER membrane; C-terminal protein lipidation
Cellular component: integral to membrane; endoplasmic reticulum membrane; glycosylphosphatidylinositol-N-acetylglucosaminyltransferase (GPI-GnT) complex
Molecular function: phosphatidylinositol N-acetylglucosaminyltransferase activity

## References
PMID 14702039, PMID 15489334, PMID 10830953, PMID 19054851, PMID 10944123, PMID 10814524, PMID 10907851